A KEGG ortholog group

Reactions catalysed
3-Hydroxy-6,7,8-trimethoxy-2-naphthoate <=> 3-Hydroxy-7,8-dimethoxy-6-isopropoxy-2-naphthoate (R11389)

Pathways
Biosynthesis of enediyne antibiotics (map01059)
Metabolic pathways (map01100)
Biosynthesis of secondary metabolites (map01110)

Modules
Kedarcidin 2-hydroxynaphthoate moiety biosynthesis, malonyl-CoA => 3,6,8-trihydroxy-2-naphthoate => 3-hydroxy-7,8-dimethoxy-6-isopropoxy-2-naphthoyl-CoA (M00831)

Functional classification
KEGG Orthology (KO) > Brite Hierarchies > Protein families: metabolism > Polyketide biosynthesis proteins
Polyketide biosynthesis proteins > Polyketide tailoring proteins > Methylase

Name of this ortholog: radical SAM C-methyltransferase
KEGG ortholog K21224
Symbol: kedN5

Cross-references
RN: R11389
COG: COG1032

References
Lohman JR et al. Cloning and sequencing of the kedarcidin biosynthetic gene cluster from Streptoalloteichus sp. ATCC 53650 revealing new insights into biosynthesis of the enediyne family of antitumor antibiotics. Mol Biosyst 9:478-91 (2013) doi:10.1039/c3mb25523a
